RHEA:29495: beta-eudesmol synthase

Enzyme classification: EC 4.2.3.68, beta-eudesmol synthase
Equation: (2E,6E)-farnesyl diphosphate + H2O = beta-eudesmol + diphosphate
Left side:
- (2E,6E)-farnesyl diphosphate [2-trans,6-trans-farnesyl diphosphate(3−)]: CHEBI:175763; formula C15H25O7P2, charge -3; SMILES CC(C)=CCC/C(C)=C/CC/C(C)=C/COP(=O)([O-])OP(=O)([O-])[O-]
- H2O [water]: CHEBI:15377; formula H2O, charge 0; SMILES O
Right side:
- beta-eudesmol [β-eudesmol]: CHEBI:10417; formula C15H26O, charge 0; SMILES C=C1CCC[C@]2(C)CC[C@@H](C(C)(C)O)C[C@@H]12
- diphosphate [diphosphate(3−)]: CHEBI:33019; formula HO7P2, charge -3; SMILES O=P([O-])([O-])OP(=O)([O-])O
Reaction SMILES (left to right): CC(C)=CCC/C(C)=C/CC/C(C)=C/COP(=O)([O-])OP(=O)([O-])[O-].[H]O[H]>>[H][C@@]12C[C@H](C(C)(C)O)CC[C@@]1(C)CCCC2=C.O=P([O-])([O-])OP(=O)([O-])O
Status: approved, chemically balanced.
Cross-references: MetaCyc RXN-10636; KEGG R09526

Enzymes curated in Swiss-Prot (1 proteins, 1 organisms):
- Zingiber zerumbet (Shampoo ginger) (Amomum zerumbet): ZSS2, Beta-eudesmol synthase (B1B1U4; experimental; PMID:18242187)

Literature: PMID:18242187
